propylparaben
Chlorocebus aethiops, Comparative Toxicogenomics Database, MeSH C006068

Propylparaben results in decreased expression of mRNA:
- CCNA2, CCND1, CDK1, PCNA (PMID 25086368)

Propylparaben results in increased expression of protein:
- CDKN1A, TP53 (PMID 25086368)

Propylparaben results in increased expression of mRNA:
- CDKN1A (PMID 25086368)

Interactions in context:
- [propylparaben co-treated with Butylated Hydroxyanisole] results in increased expression of ATM mRNA (PMID 25086368)
- [propylparaben co-treated with Butylated Hydroxyanisole] results in decreased expression of CCNA2 mRNA (PMID 25086368)
- [propylparaben co-treated with Butylated Hydroxyanisole] results in increased expression of CCNE2 mRNA (PMID 25086368)
- [propylparaben co-treated with Butylated Hydroxyanisole] results in decreased expression of CDC20 mRNA (PMID 25086368)
- [propylparaben co-treated with Butylated Hydroxyanisole] results in decreased expression of CDK1 mRNA (PMID 25086368)
- [propylparaben co-treated with Butylated Hydroxyanisole] results in increased expression of CDKN1A mRNA (PMID 25086368)
- [propylparaben co-treated with Butylated Hydroxyanisole] results in increased expression of CDKN1A protein (PMID 25086368)
- [propylparaben co-treated with Butylated Hydroxyanisole] results in increased expression of CDKN1C mRNA (PMID 25086368)
- [propylparaben co-treated with Butylated Hydroxyanisole] results in increased expression of FOXO3 mRNA (PMID 25086368)
- [propylparaben co-treated with Butylated Hydroxyanisole] results in decreased expression of PLK1 mRNA (PMID 25086368)
- [propylparaben co-treated with Butylated Hydroxyanisole] results in decreased expression of SKP2 mRNA (PMID 25086368)
- [propylparaben co-treated with Butylated Hydroxyanisole] results in increased expression of TGFB2 mRNA (PMID 25086368)
- [propylparaben co-treated with Butylated Hydroxyanisole] results in increased expression of TP53 protein (PMID 25086368)

Effects on cell and tissue processes:
- [propylparaben co-treated with Butylated Hydroxyanisole] results in decreased cell population proliferation, in Vero Cells, Cell Line (PMID 25086368)
- [propylparaben co-treated with Butylated Hydroxyanisole] results in increased cellular response to DNA damage stimulus, in Vero Cells, Cell Line (PMID 25086368)
- propylparaben results in increased cellular response to DNA damage stimulus, in Vero Cells, Cell Line (PMID 25086368)
- [propylparaben co-treated with Butylated Hydroxyanisole] results in increased negative regulation of mitotic cell cycle, in Vero Cells, Cell Line (PMID 25086368)
- [propylparaben co-treated with Butylated Hydroxyanisole] results in increased reactive oxygen species metabolic process, in Vero Cells, Cell Line (PMID 25086368)
- propylparaben inhibits the reaction [Butylated Hydroxyanisole results in decreased reactive oxygen species metabolic process], in Vero Cells, Cell Line (PMID 25086368)
- propylparaben results in increased reactive oxygen species metabolic process, in Vero Cells, Cell Line (PMID 25086368)
